Curated chemical-gene interactions, Comparative Toxicogenomics Database
Organism: Rattus norvegicus

The compound results in decreased expression of protein:
- Bcl2, Bdnf, Gdnf (PMID 23261589)
- Bcl2l1 (PMID 11502874)

The compound results in decreased phosphorylation of protein:
- Akt1, Creb1, Gsk3b (PMID 23261589)

The compound results in increased expression of protein:
- Bax (PMID 11502874)

The compound results in increased cleavage of protein:
- Casp3 (PMID 23261589)

The compound results in increased activity of protein:
- Mapk8 (PMID 11502874)

Effects on cell and tissue processes:
- the compound results in increased cell death, in Fetus, Brain, Cells, Cultured (PMID 23261589)

Compound: salsolinol (MeSH C036617)
